# B-Raf proto-oncogene, serine/threonine kinase
Class: enzyme
Family: RAF family
Genes: human BRAF; mouse Braf; rat Braf

Ligands:
1. Approved drug: dabrafenib (inhibitor, inhibition; pIC50 8.5; human)
2. Approved drug: regorafenib (inhibitor, inhibition; pIC50 7.6; human; PMID 22222036)
3. Approved drug: sorafenib (inhibitor, inhibition; pIC50 7.7; human; PMID 15466206)
4. Approved drug: tovorafenib (inhibitor, inhibition; pIC50 5.7; human; PMID 28082416)
5. Approved drug: vemurafenib (inhibitor, inhibition; pIC50 8.5; human; PMID 33910927)
6. Approved drug: vemurafenib (inhibitor, inhibition; pIC50 7.0; human; PMID 22808911)
7. AZ628 (inhibitor, inhibition, selective; human; PMID 18020980)
8. CCT196969 (inhibitor, inhibition; pIC50 7.0; human; PMID 25500121)
9. CCT241161 (inhibitor, inhibition; pIC50 7.5; human; PMID 25500121)
10. CHIR-265 (inhibitor, inhibition; pKd 5.9; human; PMID 22037378)
11. GDC-0879 (inhibitor, inhibition; pIC50 9.7-9.9; human; PMID 22037378, 18676143)
12. GSK329 (inhibitor, inhibition; pIC50 5.7; human; PMID 34699203)
13. L779450 (inhibitor, inhibition; pIC50 8.0; human; PMID 16260133)
14. LY3009120 (inhibitor, inhibition; pIC50 8.0; human; PMID 26343583)
15. NST-628 (inhibitor, binding; pKd 7.3; human; PMID 38588399)
16. PLX-4720 (inhibitor, inhibition; pKd 6.5; human; PMID 22037378)
17. PLX-4720 (inhibitor, inhibition; pIC50 6.8; human; PMID 18287029)
18. SB590885 (inhibitor, inhibition; pKi 9.8; human; PMID 17145850)
19. SZM594 (inhibitor, inhibition; pIC50 6.5; human; PMID 30825190)
20. TAK-632 (inhibitor, inhibition; pIC50 8.1; human; PMID 23906342)
21. TAK-632 (inhibitor, inhibition; pKd 8.8; human; PMID 23906342)
22. XP-102 (inhibitor, binding; pKd 9.5; human; PMID 32223235)
23. XP-102 (inhibitor, binding; pKd 8.2; human; PMID 26916115)
24. XP-102 (inhibitor, binding; pKd 9.4; human; PMID 32223235)
25. agerafenib (inhibitor, inhibition; pKd 7.4; human; PMID 22168626)
26. belvarafenib (inhibitor, inhibition; pIC50 8.1; human)
27. belvarafenib (inhibitor, inhibition; pIC50 7.2; human)
28. brimarafenib (inhibitor, inhibition; pIC50 8.1; human)
29. brimarafenib (inhibitor, inhibition; pIC50 8.9; human)
30. claturafenib (inhibitor, inhibition; pEC50 7.5; human; PMID 38691346)
31. compound 2 [PMID: 26061392] (inhibitor, inhibition, non-selective; pKd 6.3; human; PMID 26061392)
32. exarafenib (inhibitor, inhibition; pIC50 8.5; human)
33. lifirafenib (inhibitor, inhibition; pIC50 7.5; human; PMID 26208524)
34. mosperafenib (inhibitor, inhibition; pKd 8.4; human)
35. mosperafenib (inhibitor, inhibition; pKd 8.1; human)
36. naporafenib (inhibitor, inhibition; pKd 8.9; human; PMID 31059256)
37. omzirafenib (inhibitor, inhibition; pIC50 7.9; human; PMID 33910927)
38. plixorafenib (inhibitor, inhibition; pIC50 7.8; human; PMID 26466569)
39. tinlorafenib (inhibitor, inhibition; pIC50 8.2; human)